detoxification of reactive carbonyls in chloroplasts

Organisms with evidence: Arabidopsis thaliana col
Source: MetaCyc

Reactions in order:
1. (Z)-but-2-enal + NADPH + H+ => 1-butanal + NADP+ (EC 1.3.1.-; RXN-12292)
   enzyme: crotonaldehyde redutase [Arabidopsis thaliana], encoded by AOR (At1g23740); located in chloroplast stroma
2. but-3-en-2-one + NADPH + H+ => butan-2-one + NADP+ (EC 1.3.1.-; RXN-12293)
   enzyme: but-1-en-3-one reductase [Arabidopsis thaliana], encoded by AOR (At1g23740); located in chloroplast stroma
3. pent-1-en-3-one + NADPH + H+ => 1-pentan-3-one + NADP+ (EC 1.3.1.-; RXN-12295)
   enzyme: 1-penten-3-one reductase [Arabidopsis thaliana], encoded by AOR (At1g23740); located in chloroplast stroma
4. trans-4-hexen-3-one + NADPH + H+ => hexan-3-one + NADP+ (EC 1.3.1.-; RXN-12296)
   enzyme: trans-4-hexen-3-one reductase [Arabidopsis thaliana], encoded by AOR (At1g23740); located in chloroplast stroma
5. (E)-2-pentenal + NADPH + H+ => (E)-2-pentenol + NADP+ (EC 1.1.1.-; RXN-12297)
   enzyme: trans-2-pentenal reductase [Arabidopsis thaliana], encoded by AKR4C9 (At2g37770), ChlADR (At1g54870); located in chloroplast
   enzyme: trans-2-pentenal reducatase [Arabidopsis thaliana], encoded by ChlADR (At3g04000)
   enzyme: trans-2-pentenal reductase [Arabidopsis thaliana], encoded by SDR2b (At2g24190)
   enzyme: trans-pentenal reductase [Arabidopsis thaliana], encoded by SDR1 (At3g61220); located in cytosol
6. (E)-2-hexenal + NADPH + H+ <=> (E)-2-hexenol + NADP+ (EC 1.1.1.2; RXN-12299)
   enzyme: trans-2-hexenal reductase [Arabidopsis thaliana], encoded by SDR2b (At2g24190)
   enzyme: trans-hexenal reductase [Arabidopsis thaliana], encoded by SDR1 (At3g61220); located in cytosol
   enzyme: trans-2-hexenal reductase [Arabidopsis thaliana], encoded by ChlADR (At1g54870), AKR4C9 (At2g37770); located in chloroplast
   enzyme: trans-2-hexenal reducatase [Arabidopsis thaliana], encoded by ChlADR (At3g04000)
7. (Z)-3-hexanal + NADPH + H+ => (3Z)-hex-3-en-1-ol + NADP+ (EC 1.1.1.-; RXN-12300)
   enzyme: cis-3-hexenal reducatase [Arabidopsis thaliana], encoded by ChlADR (At3g04000)
   enzyme: cis-3-hexenal reductase [Arabidopsis thaliana], encoded by ChlADR (At1g54870); located in chloroplast
8. H+ + methylglyoxal + NADPH => hydroxyacetone + NADP+ (EC 1.1.1.21; RXN0-4281)
   enzyme: methylglyoxal reductase [Arabidopsis thaliana], encoded by SDR2b (At2g24190), ChlADR (At3g04000)
   enzyme: methylglyoxal reductase [Arabidopsis thaliana], encoded by ChlADR (At1g54870), AKR4C9 (At2g37770); located in chloroplast
   enzyme: methylglyoxal reductase [Arabidopsis thaliana], encoded by AKR4C8 (At2g37760); located in cytosol
   enzyme: methylglyoxal reductase [Escherichia coli], encoded by dkgB (b0207), yeaE (b1781), dkgA (b3012), yqhD (b3011); located in cytosol
   enzyme: methylglyoxal reductase [Homo sapiens], encoded by AKR1B1 (P15121)
   enzyme: methylglyoxal reductase [Escherichia coli], encoded by gpr (b3001)
9. acrolein + NADPH + H+ => 1-propanal + NADP+ (EC 1.3.1.-; RXN-12281)
   enzyme: acrolein reductase [Arabidopsis thaliana], encoded by AOR (At1g23740); located in chloroplast stroma
10. acrolein + NADPH + H+ => allyl alcohol + NADP+ (EC 1.1.1.54; ALLYL-ALCOHOL-DEHYDROGENASE-RXN)
   enzyme: acrolein aldehyde reductase [Arabidopsis thaliana], encoded by AKR4C9 (At2g37770); located in chloroplast

Genes (12): AOR, AKR4C9, ChlADR, SDR2b, SDR1, AKR4C8, dkgB, yeaE, AKR1B1, gpr, dkgA, yqhD

Identifier: PWY-6786
Synonyms: detoxification of small reactive electrophile species in chloroplasts
Pathway class: Detoxification; Metabolic Clusters
Linked pathways: (Z)-3-hexanal -> lipid peroxidation; (E)-2-pentenal -> lipid peroxidation; pent-1-en-3-one -> lipid peroxidation; (E)-2-hexenal -> lipd peroxidation; trans-4-hexen-3-one -> lipid peroxidation; but-3-en-2-one -> lipid peroxidation; (Z)-but-2-enal -> lipid peroxidation; acrolein -> lipid peroxidation
Expected taxonomic range: Embryophyta
References: PMID 12694595, 19578873, 19616008, 18538576, 21169366

Summary:
General Background

Oxidative stress in plants often occurs in response to biotic and abiotic stresses. The reactive oxygen species that form under oxidative stress can damage numerous biomolecules, including proteins and lipids. The chloroplast, an organelle often subject to oxidative stress, contains a high proportion of linolenic and linoleic acids in its membrane. When these prevalent fatty acids undergo lipid peroxidation, a variety of short-chain carbonyls may be formed. A subset of these, α,β-unsaturated carbonyls, such as acrolein are known to cause damage to cells and tissues. In chloroplasts, this damage can threaten to disrupt to vital process of photosynthesis [PMID 18538576, 19578873, 12694595]. Therefore, several mechnisms for detoxifying these reactive carbonyl compounds are present in chloroplasts [PMID 21169366]. Glutathione-S-transferase (GST)-based modification of toxic compounds is one robust system that is supported by high levels of glutathione in the chloroplast. But, there is evidence that compounds such as acrolein reduce the rate of photosynthesis when glutathione needed for detoxification in not available to allow the function of several Calvin cycle enzymes [PMID 19578873]. The NADPH-dependent set of reactions depicted in this metabolic cluster provide another means for reducing the toxicity of reactive eletrophilic carbonyl compounds in the chloroplast [PMID 21169366, 19616008].

Similar pathways for detoxification are likely to exist in the mitochondria and cytosol, but, they will be carried out by a set of related enzymes present in those compartments [PMID 21169366].

About This Pathway

Two different type of enzymatic activities that can be used to minimize the threat posed by reactive carbonyl compounds are shown in this metabolic cluster.

AOR acts to reduce the the unsaturated bond on α,β-unsaturated carbonyls, leading to the production of saturated ketones and aldehydes. Although the action of this enzyme is important, it cannot detoxify the whole assortment of reactive carbonyl compounds on its own. First, it does not show strong activity against α,β-unsaturated carbonyls that have more than 5 carbons. Second, the saturated aldehydes produced by AOR can also be dangerous to the plant. Therefore, additional enzymes with over-lapping substrate specificities, namely, a chloroplastic aldo-keto reductase and chloroplastic aldehyde reductase contribute to the protection of this organelle by reducing the carbonyl groups on toxic compounds to yield the corresponding alcohols [PMID 21169366, 19616008].
